Organism: Cricetulus griseus
Source: PhosphoSitePlus kinase-substrate dataset
Notation: residue and position, then seven residues on each side, with modifiable residues in lower case

Substrates (1):
- Vim (vimentin): S55 SRSLYSSsPGGAYVT in Filament_head (in vitro, mouse kinase)

Kinase: Cdk1 (cyclin dependent kinase 1)
